Organism: Escherichia coli O9:H4 (strain HS)

Member: TDP-N-acetylfucosamine:lipid II N-acetylfucosaminyltransferase, gene wecF (EcHS_A4010), UniProt A8A6P8, EC 2.4.1.325
  beta-D-ManNAcA-(1->4)-alpha-D-GlcNAc-di-trans,octa-cis-undecaprenyl diphosphate + dTDP-4-acetamido-4,6-dideoxy-alpha-D-galactose = alpha-D-FucNAc4-(1->4)-beta-D-ManNAcA-(1->4)-D-GlcNAc-undecaprenyl diphosphate + dTDP + H(+) [RHEA:28759]
  Location: Cell inner membrane; Peripheral membrane protein
  Function: Catalyzes the synthesis of Und-PP-GlcNAc-ManNAcA-Fuc4NAc (Lipid III), the third lipid-linked intermediate involved in ECA synthesis.
  Evidence for the pathway: by sequence model
Member: UDP-N-acetyl-D-mannosaminuronic acid transferase, gene wecG (EcHS_A4012), UniProt A8A6Q0, EC 2.4.1.180
  UDP-N-acetyl-alpha-D-mannosaminouronate + N-acetyl-alpha-D-glucosaminyl-di-trans,octa-cis-undecaprenyl diphosphate = beta-D-ManNAcA-(1->4)-alpha-D-GlcNAc-di-trans,octa-cis-undecaprenyl diphosphate + UDP + H(+) [RHEA:28366]
  Function: Catalyzes the synthesis of Und-PP-GlcNAc-ManNAcA (Lipid II), the second lipid-linked intermediate involved in enterobacterial common antigen (ECA) synthesis.
  Evidence for the pathway: by sequence model
Member: Probable ECA polymerase, gene wzyE (EcHS_A4011), UniProt A8A6P9
  Location: Cell inner membrane; Multi-pass membrane protein
  Function: Probably involved in the polymerization of enterobacterial common antigen (ECA) trisaccharide repeat units.
  Evidence for the pathway: by sequence model

Pathway: enterobacterial common antigen biosynthesis (bacterial outer membrane biogenesis) in Escherichia coli O9:H4 (strain HS).
